Organism: Mycobacterium leprae (strain Br4923)

Sub-pathway: 5-aminolevulinate from L-glutamyl-tRNA(Glu)
Step 2 of 2: Glutamate-1-semialdehyde 2,1-aminomutase, gene hemL (MLBr02414), UniProt B8ZT67, EC 5.4.3.8
  (S)-4-amino-5-oxopentanoate = 5-aminolevulinate [RHEA:14265]
  Cofactors: pyridoxal 5'-phosphate
  Location: Cytoplasm
  Evidence for the pathway: by sequence model

Sub-pathway: coproporphyrinogen-III from 5-aminolevulinate
Step 4 of 4: Uroporphyrinogen decarboxylase, gene hemE (MLBr01043), UniProt B8ZQX2, EC 4.1.1.37
  uroporphyrinogen III + 4 H(+) = coproporphyrinogen III + 4 CO2 [RHEA:19865]
  Location: Cytoplasm
  Function: Catalyzes the decarboxylation of four acetate groups of uroporphyrinogen-III to yield coproporphyrinogen-III.
  Evidence for the pathway: by sequence model

Pathway: protoporphyrin-IX biosynthesis (porphyrin-containing compound metabolism) in Mycobacterium leprae (strain Br4923).
